# C1z-C5x:N1x-*:C1x+C1y+O1a-C1x+C1y+O5x; N2x-N1a:C2y-*:C1y-C1y
KEGG reaction class RC03473 (atom-type changes at the reaction centre, the different atoms and the matched atoms)

[Substrate-product pairs]
* (1R,6S)-6-Amino-5-oxocyclohex-2-ene-1-carboxylate / (1R,5aS,6R)-4a-Hydroxy-1,4,4a,5,5a,6,9,10a-octahydrophenazine-1,6-dicarboxylate

[Reactions]
* 2 (1R,6S)-6-Amino-5-oxocyclohex-2-ene-1-carboxylate <=> (1R,5aS,6R)-4a-Hydroxy-1,4,4a,5,5a,6,9,10a-octahydrophenazine-1,6-dicarboxylate + H2O (R11568)
